Organism: Homo sapiens
Category: Metabolic

Summary
Metabolites of Methylphenobarbital are predicted with biotransformer.

Proteins
Cytochrome P450 3A4 (CYP3A4, P08684)

Compounds and other labels in the diagram
Liver; Methylphenobarbital

References
PMID 35536252

Pathway: Methylphenobarbital Predicted Metabolism Pathway (PW176392)